MNXR154831: Uptake of atorvastatin-lactone into hepatocytes

Reaction: hydrogencarbonate [side 1] + atorvastatin lactone [side 2] = hydrogencarbonate [side 2] + atorvastatin lactone [side 1]
Mass and charge balanced. Transport between compartments.
Compounds:
- hydrogencarbonate (MNXM1094693; chebi:17544), CHO3, charge -1, SMILES [H]OC(=O)[O-]
- atorvastatin lactone (MNXM744660; chebi:233896), C33H33FN2O4, charge 0, SMILES CC(C)C1=C(C(=O)NC2=CC=CC=C2)C(C2=CC=CC=C2)=C(C2=CC=C(F)C=C2)N1CC[C@@H]1C[C@@H](O)CC(=O)O1

The same reaction in each source database:
- BiGG ATVLACThc (Uptake of atorvastatin-lactone into hepatocytes): Bicarbonate [extracellular] + Atorvastatin-lactone [cytosol] = Bicarbonate [cytosol] + Atorvastatin-lactone [extracellular]
- VMH ATVLACThc: Bicarbonate [cytosol] + atorvastatin-lactone [extracellular] => Bicarbonate [extracellular] + atorvastatin-lactone [cytosol]
